FA2H (Homo sapiens): relations recorded in Comparative Toxicogenomics Database
Gene-to-gene relations here were derived automatically, often by joining two papers through a shared chemical. They need not mean that one gene acts on the other.

FA2H has its expression controlled by NOG [PMID 27188386]; PPARA; PPARD; TGFB1 [PMID 30165855].
FA2H is affected by 17beta-estradiol [PMID 30165855]; 2,3,7,8-tetrachlorodibenzodioxine [PMID 21998131]; Arsenic Trioxide [PMID 19128835]; Copper [PMID 20971185]; Delta(9)-tetrahydrocannabinol [PMID 23535410, 25291031, 30553767]; GW 7647 [PMID 23535410]; GW 9662 [PMID 23535410]; Lactic Acid [PMID 30851411]; N(alpha)-methyl-L-tryptophan [PMID 31054353]; S-(1,2-dichlorovinyl)-L-cysteine [PMID 35811015]; afimoxifene [PMID 21233418]; aldehyde [PMID 25014914]; all-trans-retinoic acid [PMID 23830798]; atrazine [PMID 22378314]; butanal [PMID 26079696]; copper(II) sulfate [PMID 19549813]; crocidolite asbestos [PMID 18687144]; dimethylarsinous acid [PMID 23487506]; dorsomorphin [PMID 27188386]; entinostat [PMID 26272509, 27188386]; estrogen [PMID 21233418]; isotretinoin [PMID 20436886]; methotrexate [PMID 17400583, 24449571]; nickel atom [PMID 24768652]; paracetamol [PMID 26690555].
FA2H is affected by pentanal [PMID 26079696]; perfluorooctanoic acid [PMID 35370244]; phenobarbital [PMID 19159669]; propanal [PMID 26079696]; silicon dioxide [PMID 25895662]; sodium arsenite [PMID 29301061]; sulforaphane [PMID 31838189]; sunitinib [PMID 31533062]; trichostatin A [PMID 24935251]; valproic acid [PMID 24935251].